Pathway figure: Polytherapy Strategy Using Vincristine and ALK Inhibitors to Sensitise EML4-ALK-Positive NSCLC
Paper: A Polytherapy Strategy Using Vincristine and ALK Inhibitors to Sensitise EML4-ALK-Positive NSCLC. Josephina Sampson, et al. Cancers (Basel). 2022 Feb;14(3):779. PMC8833940, F6

Caption: Model summarising the relationship between ALK signalling and MT dynamics in EML4-ALK V3. Schematic model showing the proposed drug resistance mechanism of EML4-ALK V3. EML4-ALK variants, the protein exists as a trimer via the dynamic interactions of the EML4 trimerization domain that drive ALK activation and signalling, but only EML4-ALK V3 associates efficiently with microtubules to enhance stability and confer resistance to vincristine. The inactivation of ALK kinase via ALK-TKIs sequesters EMl4-ALK V3 to microtubules, promoting tubulin acetylation and chemoresistance. Additionally, EML4-ALK V3 maintains an active JAK/STAT3 pathway in the presence of ALK-TKIs. Taken together, these drug-resistance mechanisms allow EML4-ALK V3 to escape cell death.
